LINC00907 (Homo sapiens): relations recorded in Comparative Toxicogenomics Database

LINC00907 is affected by bisphenol A [PMID 31601247].